Data on one enzyme class from the literature (BRENDA)
Reaction: 4,4'-diaponeurosporen-4-al + NAD(P)+ = 4,4'-diaponeurosporenoic acid + NAD(P)H + H+

Reaction and mechanism:
- 4,4'-diaponeurosporen-4-al + NAD(P)+ = 4,4'-diaponeurosporenoic acid + NAD(P)H + H+ (broad substrate specificity, in addition catalyzes synthesis of 4,4'-diapolycopen-4'-al-4-oic acid and 4,4'-diapolycopenoic acid from the respective aldehydes); Staphylococcus aureus [Kim 2012]

Substrates and products:
- 4,4'-diapolycopen-4'-al-4-oic acid + NAD(P)+ -> 4,4'-diapolycopen-4,4'-dioic acid + NAD(P)H + H+; Staphylococcus aureus [Kim 2012]
- 4,4'-diapolycopen-4-al + NAD(P)+ -> 4,4'-diapolycopenoic acid + NAD(P)H + H+; Staphylococcus aureus [Kim 2012]
- 4,4'-diapolycopenedial + NAD(P)+ -> 4,4'-diapolycopen-4'-al-4-oic acid + NAD(P)H + H+; Staphylococcus aureus [Kim 2012]
- 4,4'-diaponeurosporen-4-al + NAD(P)+ -> 4,4'-diaponeurosporenoic acid + NAD(P)H + H+; Staphylococcus aureus [Kim 2012]

Function:
- physiological function (final enzyme in the biosynthetic pathway for staphyloxanthin, a C30 carotenoid biosynthesized by Staphylococcus aureus. Deletion of the gene abolishes staphyloxanthin biosynthesis and causes accumulation of 4,4'-diaponeurosporen-4-al. When the complete staphyloxanthin biosynthetic pathway is expressed using an artificial synthetic operon in Escherichia coli, staphyloxanthin-like compounds, which contain altered fatty acid acyl chains, and novel carotenoid compounds aere produced, indicating functional expression and coordination of the six staphyloxanthin pathway enzymes); Staphylococcus aureus [Kim 2012]

Enzyme: EC 1.2.1.B23: 4,4'-diaponeurosporen-aldehyde dehydrogenase.
Class: Oxidoreductases > Acting on the aldehyde or oxo group of donors > With NAD+ or NADP+ as acceptor
Synonyms: ALDH, NWMN_2026
BRENDA pathways: C30 carotenoid biosynthesis
Protein:
- A0A0H3KDU5; Staphylococcus aureus [Kim 2012]
Names used:
- ALDH; Staphylococcus aureus [Kim 2012]
- NWMN_2026; Staphylococcus aureus [Kim 2012]

References:
[Kim 2012] Kim, S.H.; Lee, P.C. Functional expression and extension of staphylococcal staphyloxanthin biosynthetic pathway in Escherichia coli (2012), J. Biol. Chem., 287, 21575-21583.